aetokthonostatin, monomethylaetokthonostatin, desaetophenineaetokthonostatin biosynthetic gene cluster from Aetokthonos hydrillicola Thurmond2011 (MIBiG BGC0002950)

Organism: Aetokthonos hydrillicola Thurmond2011 (NCBI taxon 2712845)
Biosynthetic class: NRPS, Type I; PKS, Type I
Locus: ON840103. Evidence linking the locus to the compound: Enzymatic assays [doi:10.1073/pnas.2219230120]
Annotation: completeness complete, quality high, entry pending.

Compounds
aetokthonostatin: also called AEST; C43H75N5O7, 773.5666 Da; class Linear; SMILES CC(OC)C(NC([C@H](C)[C@@H](OC)[C@@H]1CCCN1C(C[C@@H](OC)[C@H]([C@@H](C)CC)N(C)C([C@H](C(C)C)NC([C@@H](N(C)C)[C@@H](C)CC)=O)=O)=O)=O)CC2=CC=CC=C2; bioactivity: cytotoxic at 1.0 nanomolar; structure evidence: NMR [doi:10.1073/pnas.2219230120]; database ids cyanometdb:CyanoMetDB_2514
monomethylaetokthonostatin: also called MMAEST, Monomethyl-AEST; C43H73N5O7, 771.5510 Da; class Linear; SMILES CC(OC)C(NC([C@H](C)[C@@H](OC)[C@@H]1CCCN1C(C[C@@H](OC)[C@H]([C@@H](C)CC)N(C)C([C@H](C(C)C)NC([C@@H](NC)[C@@H](C)CC)=O)=O)=O)=O)CC2=CC=CC=C2; structure evidence: NMR [doi:10.1073/pnas.2219230120]; database ids cyanometdb:CyanoMetDB_2515
desaetophenineaetokthonostatin: also called des-Aph-aetokthonostatin, DAAEST; C32H60N4O7, 612.4462 Da; class Linear; SMILES OC([C@H](C)[C@@H](OC)[C@@H]1CCCN1C(C[C@@H](OC)[C@H]([C@@H](C)CC)N(C)C([C@H](C(C)C)NC([C@@H](N(C)C)[C@@H](C)CC)=O)=O)=O)=O; structure evidence: NMR [doi:10.1073/pnas.2219230120]; database ids cyanometdb:CyanoMetDB_2516

Genes, in cluster order
WJI96259.1 (251 aa, - strand): short-chain dehydrogenase/reductase. predicted role: biosynthetic, additional; domain order PKS_KR
aesA (WJI96260.1; 1119 aa, + strand): NRPS. predicted role: biosynthetic; domain order Condensation_LCL - AMP-binding - PCP
aesB (WJI96261.1; 1551 aa, + strand): PKS. predicted role: biosynthetic; domain order PKS_KS(Hybrid-KS) - PKS_AT - PKS_KR - PCP
aesC (WJI96262.1; 1120 aa, + strand): NRPS. predicted role: biosynthetic; domain order Condensation_LCL - AMP-binding - PCP
aesD (WJI96263.1; 1319 aa, + strand): PKS. predicted role: biosynthetic; domain order PKS_KS(Hybrid-KS) - PKS_AT - PKS_PP - Thioesterase
aesE (WJI96264.1; 546 aa, + strand): methyltransferase
aesF (WJI96265.1; 1038 aa, + strand): NRPS. predicted role: biosynthetic, additional; domain order AMP-binding - nMT - PCP
aesG (WJI96266.1; 2656 aa, + strand): NRPS. predicted role: biosynthetic; domain order Condensation_LCL - AMP-binding - PCP - Condensation_LCL - AMP-binding - nMT - PCP
aesH (WJI96267.1; 280 aa, + strand): methyltransferase. predicted role: biosynthetic, additional; domain order oMT
aesI (WJI96268.1; 324 aa, + strand): methyltransferase. predicted role: biosynthetic, additional; domain order oMT
aesJ (WJI96269.1; 1437 aa, + strand): PKS. predicted role: biosynthetic; domain order PKS_KS(Hybrid-KS) - PKS_KR - PCP
aesK (WJI96270.1; 252 aa, - strand): methyltransferase. predicted role: biosynthetic, additional; domain order oMT

References: doi:10.1073/pnas.2219230120, PMID 37751550